Lyrm4 (MGI:MGI:2683538)
GO-CAM causal activity model. Organism: Mus musculus.

Annotated activities:
- Lyrm4 has no recorded molecular function [no data found: GO_REF:0000015]
Other statements:
- Lyrm4 (located in mitochondrion) [high throughput direct assay: PMID 18614015]